Organism: Gallus gallus

Steps in order:

1. MBL or ficolin binds an oligosaccharide pattern on the target cell surface
Inputs: MBL/ficolin:MASPs [extracellular region] + 2 Ca2+ [extracellular region] + Cell-surface carbohydrates [plasma membrane]
Outputs: surface-bound lectins:Ca2+:MASPs [plasma membrane]
Both mannose-binding lectin (MBL) and ficolins are lectins, that circulate in plasma as oligomers of structural subunits. Each subunit is composed of three identical peptides and contains an amino-terminal cysteine-rich region, a collagen-like domain, a neck region and a carboxy-terminal carbohydrate-binding domain. However, the carbohydrate-binding domains of MBL and ficolins are quite different. A carbohydrate-recognition domain (CRD) is in MBL and a fibrinogen-like domain is in ficolins [Holmskov U et al 2003; Endo Y et al 2006; Thiel S and Gadjeva M 2009]. MBL recognizes certain carbohydrates such as mannose and GlcNAc. Mammalian ficolins like MBL possess carbohydrate-binding activity. Different ficolins have distinct recognition specificities [Matsushita M et al 1996; Lu J and Le Y 1998; Gout E et al 2009].
Mammals usually possess two MBL genes and two or three ficolin genes, but only one of each has been found in the chicken genome. Several studies investigated the function of chicken MBL upon avian viral infections with infectious laryngotracheitis virus (ILTV), infectious bursal disease virus (IBDV) and infectious bronchitis virus (IBV) [Nielsen OL et al 1998, 1999; Laursen SB and Nielsen OL 2000; Juul-Madsen HR et al 2003, 2007]. Similar to mammals, chickens produce MBL in the hepatocytes, secrete it into the blood, and upregulate the production during acute stages of virus infections. The serum concentration of chicken MBL increased two- to three-fold in virus-infected chickens compared with noninfected controls, indicating that chicken MBL is a minor acute phase mediator. Chicken MBL was also reported to mediate host response against bacterial infection such as Pasteurella multocida [Schou TW et al 2010]. The ability of chicken MBL to activate the complement cascade was tested in a heterologous system by deposition of human C4 on the chicken MBL:MASP complex in response to infection with avian IBV. The complement activation was directly associated with the concentration of MBL in serum [Laursen SB and Nielsen OL 2000; Juul-Madsen HR et al 2003, Norup LR and Juul-Madsen HR 2007].
Where:
  MBL/ficolin:MASPs = any of MBL:MASPs, ficolin:MASPs
  MBL:MASPs = complex of MBL triple helix, MASP2/3, MAp19
  MBL triple helix = complex of 3 MBL subunit
  MBL subunit = complex of 3 MBL
  MASP2/3, MAp19 = any of MASP2 dimer, MASP3 dimer, MAp19 dimer
  MASP2 dimer = complex of 2 MASP2 (Unknown)
  MASP3 dimer = complex of 2 MASP3 (MASP1)
  MAp19 dimer = complex of 2 MAp19 (MASP2)
  ficolin:MASPs = complex of Ficolin tetramer, MASP2/3, MAp19
  Ficolin tetramer = complex of 4 Ficolin subunit
  Ficolin subunit = complex of 3 Ficolin (Unknown)
  surface-bound lectins:Ca2+:MASPs = any of surface-bound MBL:Ca2+:MASP, surface-bound ficolin:Ca2+:MASP
  surface-bound MBL:Ca2+:MASP = complex of MBL:MASPs, 2 Ca2+, Cell-surface carbohydrates
  surface-bound ficolin:Ca2+:MASP = complex of 2 Ca2+, ficolin:MASPs, Cell-surface carbohydrates
References, PMID: 20032467, 17954581, 18922580, 12524383, 15199963, 10717281, 9708196, 12619800, 18158730, 8576206, 10507370, 12223281
Next: step 2

2. MASPs activation
Inputs: surface-bound lectins:Ca2+:MASPs
Outputs: surface-bound lectin:Ca2+:activated MASPs
Takes place in: plasma membrane
MBL and ficolins circulate as complexes with MBL-associated serine proteases (MASPs), which become activated upon lectin binding to the target cell surface. Although three different mammalian MASPs (-1, -2, and -3) were reported to associate with MBL and ficolins, only MASP-2 has a clearly defined role in complement activation [Wallis R et al 2006]. It cleaves C4 and C2 to produce C4a, C4b and C2a,C2b fragments. C2b and C4b form the catalytic component of the C3 convertase (C4b2b). The other two mammalian MASPs (-1 and -3) are alternatively spliced products of a single structural gene. MASP-1 cleaves C2 but not C4 [Chen CB and Wallis R 2004]. MASP-1 may function as MASP-2 activator [Heja D et al 2012]. MASP-3 is not autoactivated. Rather, it is probably activated through the action of an unknown protease [Zundel S et al 2004].
MASPs have a modular structure consisting of an N-terminal CUB domain, a Ca2+-binding EGF-like domain, a second CUB domain, two complement control protein (CCP) modules and a C-terminal serine protease domain. The CUB1-EGF-CUB2 region mediates homodimerization and binding to MBL. The minimal functional unit for complement activation is a MASP homodimer bound to two MBL trimeric subunits [Feinberg H et al 2003; Teille F et al 2008].
Orthologues of human MASP2, MASP3 and MAp19 were identified in the chicken genome [Lynch NJ et al 2005]. MASP1 is considered to be absent in birds. Despite the lack of MASP-1-like enzymatic activity in sera of chicken and other birds, avian lectin pathway complexes efficiently activated C4. The amino-acid sequence of chicken MASP-2 is 54% identical with those of the human and mouse MASP-2, and the organization of the gene is the same as in mammals. Chicken MASP-3 shares approximately 75% of its amino-acid residues with human and Xenopus MASP-3.
Where:
  surface-bound lectin:Ca2+:activated MASPs = any of surface-bound MBL:Ca2+:activated MASP, surface-bound ficolin:Ca2+:activated MASP
  surface-bound MBL:Ca2+:activated MASP = complex of MBL triple helix, 2 Ca2+, activated MASP2/3, MAp19, Cell-surface carbohydrates
  activated MASP2/3, MAp19 = any of activated MASP2 dimer, activated MASP3 dimer, activated MAp19 dimer
  activated MASP2 dimer = complex of 2 activated MASP2 (Unknown)
  activated MASP3 dimer = complex of 2 activated MASP3 (MASP1)
  activated MAp19 dimer = complex of 2 activated MAp19 (MASP2)
  surface-bound ficolin:Ca2+:activated MASP = complex of Ficolin tetramer, 2 Ca2+, activated MASP2/3, MAp19, Cell-surface carbohydrates
References, PMID: 17204478, 22691502, 15814730, 15060079, 15034049, 12743029, 18596036
Leads on, in another pathway, to: Cleavage of factor B to form classical C3 convertase; Proteolytic cleavage of complement factor C4

Members (4): MASP1, MASP2, MBL, Unknown

Name of the pathway: Lectin-mediated initiation of complement cascade
Reactome R-GGA-2132270; GO: complement activation, lectin pathway (GO:0001867)

Part of: Creation of classical C3 convertase

Activation of lectin pathway begins when mannan-binding lectin (MBL, also called mannose-binding protein, MBP) or ficolins bind to cell-surface carbohydrates on the target cell in the presence of Ca2+. Surface bound lectins are assembled with MBL-associated serine proteases (MASPs) [Turner MW et al 1996, Fujita T et al 2004]. The lectin-MASP complex cleaves C4 and C2 complements to generate their active fragments. The active fragments - C4b and C2b, form C3 convertase [Wallis R et al 2007].
Most of the components of chicken lectin pathway (MBL, ficolin, MASP2, MASP3, MAp19) have been mapped, cloned and characterized (Laursen SB and Nielsen OL 2000; Lynch NJ et al 2005).
References, PMID: 17204478, 15814730, 15199963, 17954581, 10717281, 12033740, 8792471